Curated chemical-gene interactions, Comparative Toxicogenomics Database
Organism: Drosophila simulans

Interactions in context:
- the compound inhibits the reaction [1-(4-ethynylphenyl)-4-propyl-2,6,7-trioxabicyclo(2.2.2)octane binds to RDL protein] (PMID 7885191)
- RDL gene mutant form results in decreased susceptibility to the compound (PMID 8095336)

Compound: Dieldrin (MeSH D004026)
